Pathway: AMP biosynthesis via salvage pathway
Organism: Mycoplasmoides pneumoniae (strain ATCC 29342 / M129 / Subtype 1) (Mycoplasma pneumoniae)

Class: Purine metabolism

Sub-pathway: AMP from ADP
Step 1 of 1: Adenylate kinase, gene adk (MPN_185), UniProt Q50299, EC 2.7.4.3
  AMP + ATP = 2 ADP [RHEA:12973]
  Location: Cytoplasm
  Function: Catalyzes the reversible transfer of the terminal phosphate group between ATP and AMP. Plays an important role in cellular energy homeostasis and in adenine nucleotide metabolism.
  Evidence for the pathway: by sequence model

Sub-pathway: AMP from adenine
Step 1 of 1: Adenine phosphoribosyltransferase, gene apt (MPN_395), UniProt P75388, EC 2.4.2.7
  AMP + diphosphate = 5-phospho-alpha-D-ribose 1-diphosphate + adenine [RHEA:16609]
  Location: Cytoplasm
  Evidence for the pathway: by sequence model
